Relations of Homo sapiens RAB11FIP4 in Comparative Toxicogenomics Database, through Pathway Commons
Gene-to-gene relations here were derived automatically, often by joining two papers through a shared chemical. They need not mean that one gene acts on the other.

RAB11FIP4 has its expression controlled by NOG [PMID 27188386].
RAB11FIP4 is affected by BKM120 [PMID 36139627]; CGP 52608 [PMID 28238834]; Lactic Acid [PMID 30851411]; N(alpha)-methyl-L-tryptophan [PMID 31054353]; N-methyl-4-phenylpyridinium [PMID 24810058]; S-(1,2-dichlorovinyl)-L-cysteine [PMID 35811015]; aflatoxin B1 [PMID 21641981]; avobenzone [PMID 31016361]; azathioprine [PMID 22623647]; benzene [PMID 19162166]; benzo[a]pyrene [PMID 20106945, 21632981, 21871943, 22316170, 26001963, 26238291 and 2 more]; benzo[a]pyrene diol epoxide I [PMID 26238291]; benzo[e]pyrene [PMID 30157460]; bisphenol A [PMID 25181051, 30903817, 31601247]; butanal [PMID 26079696]; copper(II) sulfate [PMID 19549813]; cyclosporin A [PMID 20106945, 25562108, 27989131]; dorsomorphin [PMID 27188386]; entinostat [PMID 26272509, 27188386]; fulvestrant [PMID 31601247]; hydrogen peroxide [PMID 20044591]; lead(0) [PMID 28903495]; lipopolysaccharide [PMID 35811015]; menadione [PMID 20044591]; methapyrilene [PMID 30157460].
RAB11FIP4 is affected by panobinostat [PMID 26272509, 27188386]; pentanal [PMID 26079696]; perfluorohexanesulfonic acid [PMID 25812627, 37995155]; perfluorononanoic acid [PMID 25812627]; perfluorooctane-1-sulfonic acid [PMID 25812627]; perfluorooctanoic acid [PMID 25812627]; quercetin [PMID 21632981]; silicon dioxide [PMID 25895662]; sotorasib [PMID 36139627]; sunitinib [PMID 31533062]; trametinib [PMID 36139627]; trichostatin A [PMID 24935251, 26272509, 27188386]; triclosan [PMID 30510588]; uranium atom [PMID 15672453]; urethane [PMID 28818685]; valproic acid [PMID 23179753, 24383497, 25192806, 25979313, 26272509, 27188386 and 2 more].
RAB11FIP4 is in a complex with RORA.